Phytic acid biosynthesis (lipid-independent)

Organism: Oryza sativa
Source: Plant Reactome R-OSA-1119434; GO: obsolete myo-inositol hexakisphosphate biosynthetic process, lipid-independent (GO:0033548)

Parent pathway: Phytic acid biosynthesis

Phytic acid (myo-inositol-1,2,3,4,5,6-hexakisphosphate) is a storage form of phosphorus in plants. It accounts for over two-thirds of the total P in rice seeds and cannot be digested by humans. It can strongly bind to nutritionally important mineral cations e.g., Ca2+, Zn2+, and Fe2+, thus considered as an anti-nutrient. In lipid independent pathway, enzymes involve in the metabolism of inositol phosphates to synthesize phytic acid are 1d-myo-inositol 3-phosphate synthase (MIPS), inositol monophosphatase (IMP), 2-Phosphoglycerate kinase (2-PGK), inositol 1,4,5-tris-phosphate kinase/inositol polyphosphate kinase (IPK), inositol 1,3,4,5,6-pentakisphosphate 2-kinase (IPK), and inositol 1,3,4-triskisphosphate 5/6-kinase (ITP5/6K) (Suzuki et al., 2007; Perera et al., 2018).
lipid-independent phytate biosynthesis (1D-myo-inositol hexakisphosphate biosynthesis)
Developed by Gramene.org
Evidence (PubMed): 22038091, 17961936, 19021878, 18726583, 29327163, 18421420, 18566795

Steps, following the curated links (steps without a link are placed after those that make their inputs):

Step 1: Conversion of Glu-6P into Inositol-3P
Beta-D-glucose-6-phosphate is converted to to D-myo-inositol (3)-monophosphate by inositol-3-phosphate synthase.
Glc6P => I3P
Compartment: cytosol
Catalysed by: MIPS1 (RINO1), inositol-3-phosphate synthase activity (EC 5.5.1.4)
Where:
  Glc6P = D-glucopyranose 6-phosphate
  I3P = 1D-myo-inositol 3-phosphate
Evidence (PubMed): 17961936, 29327163
Leads to: step 4
Leads on, in another pathway, to: Myo-inositol-1(or 4)-monophosphatase (in Myo-inositol biosynthesis)

Step 2: Conversion of Inositol-3P into Myo-Inositol
I3P + H2O => Ins + Pi
Compartment: cytosol
Catalysed by: IMP-1 (Os03g0587000), inositol monophosphate 1-phosphatase activity (EC 3.1.3.25)
Where:
  Ins = myo-inositol
Evidence (PubMed): 29327163

Step 3: Conversion of Myo-Inositol into Inositol-3P
Myo-inositol is converted to D-myo-inositol (3)-monophosphate by an unknown gene product.
Ins + ATP => I3P + ADP
Compartment: cytosol
Catalysed by: MIK (Os07g0507300), inositol 3-kinase activity (EC 2.7.1.64)
Evidence (PubMed): 29327163
Leads to: step 4

Step 4: Conversion of Inositol-3P into InsP2
I3P + ATP => I(3,4)P2 + ADP
Compartment: cytosol
Catalysed by: 2-PGK (LPA1), obsolete 2-phosphoglycerate kinase activity (EC 2.7.2)
Where:
  I(3,4)P2 = 1D-myo-inositol 3,4-bisphosphate
Evidence (PubMed): 29327163
Leads to: step 5

Step 5: Conversion of InsP2 into InsP3
I(3,4)P2 + ATP => I(3,4,6)P3 + ADP
Compartment: cytosol
Where:
  I(3,4,6)P3 = 1D-myo-inositol 3,4,6-trisphosphate
Leads to: step 6

Step 6: Conversion of InsP3 into InsP4
I(3,4,6)P3 + ATP => I(3,4,5,6)P4 + ADP
Compartment: cytosol
Catalysed by: ITPK, inositol-1,3,4-trisphosphate 5-kinase activity (EC 2.7.1.159)
Where:
  I(3,4,5,6)P4 = 1D-myo-inositol 3,4,5,6-tetrakisphosphate(8-)
  ITPK = any of ITPK1, ITPK2, ITPK3, ITPK4, ITPK5, ITPK6
Evidence (PubMed): 29327163
Leads to: step 7

Step 7: Conversion of InsP4 into InsP5
D-myo-inositol (3,4,5,6)- tetrakisphosphate is converted to D-myo-inositol (1,3,4,5,6)- pentakisphosphate by an unknown gene product.
I(3,4,5,6)P4 + ATP => I(1,3,4,5,6)P5 + ADP
Compartment: cytosol
Catalysed by: ITPK, inositol-3,4,5,6-tetrakisphosphate 1-kinase activity (EC 2.7.1.134)
Where:
  I(1,3,4,5,6)P5 = myo-inositol 1,3,4,5,6-pentakisphosphate(10-)
Evidence (PubMed): 17961936, 29327163
Leads to: step 8

Step 8: Conversion of InsP5 to phytate
D-myo-inositol (1,3,4,5,6)-pentakisphosphate is converted to phytate by an unknown gene product.
I(1,3,4,5,6)P5 + ATP => IP6 + ADP
Compartment: cytosol
Catalysed by: IPK2, inositol-1,2,3,4,6-pentakisphosphate 5-kinase activity (EC 2.7.1.140)
Where:
  IP6 = myo-inositol hexakisphosphate(12-)
Evidence (PubMed): 29327163

Members (11): IPK2, ITPK1, ITPK2, ITPK3, ITPK4, ITPK5, ITPK6, LPA1, Os03g0587000, Os07g0507300, RINO1